EC 4.2.2.11: guluronate-specific alginate lyase (BRENDA) (part 1 of 6)
KEGG pathways: Fructose and mannose metabolism
MetaCyc pathways: alginate degradation

Protein:
- Bacillus sp. (in: Bacteria), Flavobacterium sp., Klebsiella pneumoniae, Enterobacter cloacae, Pseudomonas aeruginosa, Pseudomonas sp., Sargassum sp., Sphingobacterium multivorum, Vibrio sp., Pseudomonas sp. F6, Sphingomonas sp., Agarivorans sp., Haliotis discus hannai, Pseudomonas fluorescens, Pseudomonas fluorescens HZJ216, Pseudomonas sp. HZJ 216, Gracilibacillus sp., Vibrio sp. QY105, Isoptericola halotolerans CGMCC 5336, Lambis sp. AAB-2014, Cobetia sp. NAP1, Shewanella sp. YH1, Microbulbifer sp. ALW1 [Hisano 1994, Ostgaard 1993, Wong 2000, Miyazaki 2001, Yamasaki 2005, Coulson-Thomas 2008, Inoue 2011, Li 2011a, Li 2011b, Tang 2011, Farrell 2012, Wang 2013, Dou 2013, SilChenko 2013, Yagi 2016, Yagi 2018, Zhu 2016, Manns 2016]
- AL-128; Vibrio harveyi, Vibrio harveyi AL-128 [Wong 2000]
- ALY-1 strain; Corynebacterium sp., Corynebacterium sp. ALY-1 [Matsubara 1998a, Matsubara 1998b]
- ATB-1015 strain; Bacillus sp. (in: Bacteria), Bacillus sp. (in: Bacteria) ATB-1015 [Nakagawa 1998]
- K-11; Sphingobacterium multivorum, Sphingobacterium multivorum K-11 [Takeuchi 1997, Shimokawa 1998]
- QY105; Vibrio sp. [Wang 2013]
- bifunctional enzyme, activities against poly(beta-D-mannuronate), EC 4.2.2.3, and poly(alpha-L-guluronate), EC 4.2.2.11; Pseudoalteromonas sp. [Li 2011c]
- gene alg7D; Saccharophagus degradans [Kim 2012b]
- isolated from brown seaweed; Aspergillus oryzae [Singh 2011]
- isolated from rotten seaweed; Isoptericola halotolerans, Isoptericola halotolerans CGMCC5336 [Dou 2013]
- polysaccharide lyase family 7 lyase; Klebsiella pneumoniae [Tondervik 2010]
- strain M-1,intracellular and extracellular enzyme; Enterobacter cloacae, Enterobacter cloacae M-1intracellular [Nibu 1995, Shimokawa 1998]
- strain No. 272; Alteromonas sp., Alteromonas sp. 272 [Iwamoto 2001]
- type 25, intracellular and extracellular enzymes; Klebsiella aerogenes [Boyd 1977, Gacesa 1987, Lange 1989]
- A0A0A1DYR7; Vibrio sp. W13 [Zhu 2015]
- A0A0F7KQI4; Vibrio sp. W13 [Yu 2018]
- A0A0M4N5N7; Flammeovirga sp. MY04 [Han 2016]
- A0A1B1FUW4 (bifunctional alginate lyase, catalyzes the reactions of EC 4.2.2.3 and EC 4.2.2.11); Flammeovirga sp. MY04 [Cheng 2017]
- A0A1B1Y7V0 (bifunctional alginate lyase, catalyzes both reactions of EC 4.2.2.3 and EC 4.2.2.11); Wenyingzhuangia fucanilytica [Pei 2019]
- A0A1Z2QRD5; Vibrio sp. NJ-04 [Zhu 2018a]
- A0A1Z2QRE2; Flammeovirga sp. NJ-04 [Zhu 2017]
- A0A291NNN1; Flammeovirga sp. NJ-04 [Zhu 2019]
- A0A346FH09; Isoptericola halotolerans, Isoptericola halotolerans NJ-05 [Zhu 2018b]
- A0A3B6UEP6; Persicobacter sp. CCB-QB2 [Sim 2017]
- A3UR44, A3UT33; Vibrio splendidus, Vibrio splendidus 12B01 [Badur 2015]
- alg (C4TJD2), alg (C4TJD3), alg (C4TJD4) (alg (C4TJD2): sequence contains a putative signal sequence of 23 amino acids; alg (C4TJD4): sequence contains a putative 26-amino-acid signal peptide); Vibrio sp., Vibrio sp. A9m [Uchimura 2010]
- alg17C (Q21FJ0); Saccharophagus degradans [Park 2014]
- alg17C (Q21FJ0) (gene alg17C); Saccharophagus degradans, Saccharophagus degradans 2-40 / ATCC 43961 [Kim 2012a]
- alg2A (G9CHX6); Flavobacterium sp. S20 [Manns 2016]
- alg2A (G9CHX6) (alg2A (G9CHX6): gene alg2A); Flavobacterium sp. [Huang 2013]
- aly (Q75WP3); Sphingomonas sp. A1 [Manns 2016]
- aly (Q9Z6D6); Pseudoalteromonas elyakovii [Ravanal 2017]
- aly (Q9Z6D6) (extracellular isozyme; several isozymes with homo- or heterogenous substrate specificities); Pseudoalteromonas elyakovii [Wong 2000]
- aly1 (G9J5R3); Pseudomonas sp., Pseudomonas sp. KS-408 [Kam 2011]
- alyA (D1MX66); Pseudoalteromonas atlantica, Pseudoalteromonas atlantica AR06 [Matsushima 2010]
- alyA7 (G0KZG8); Zobellia galactanivorans DSM 12802 [Thomas 2013]
- alyA7 (G0KZG8), alyA5 (G0L2Y1); Zobellia galactanivorans [Thomas 2013]
- alyMG (I6P4V6); Stenotrophomonas maltophilia, Stenotrophomonas maltophilia KJ-2 [Lee 2012]
- alyPG (Q9RB42); Corynebacterium sp. [Wong 2000, Osawa 2005]
- Atu3025 (A9CEJ9) (polysaccharide lyase family 15); Agrobacterium tumefaciens [Ochiai 2010]
- E7FLJ9; Microbulbifer sp. 6532A [Ravanal 2017]
- G1EH67; Sphingomonas sp., Sphingomonas sp. MJ-3 [Park 2012]
- G3LI08 (isolated from gut microflora of abalone); uncultured bacterium [Sim 2012]
- L8B3Z6 (gene algMytC); Saccharophagus sp. Myt-1 [Sakatoku 2013]

Reaction and mechanism:
- [alpha-1,4-L-guluronate]n = alpha-L-guluronate + 4-deoxy-alpha-L-erythro-hex-4-enuronosyl-[alpha-1,4-L-guluronate]n-2 (AlyA1PL7 alginate lyase acts via the beta-elimination mechanism, producing the 4,5-unsaturated 4-deoxy-L-erythro-hex-4-enepyranosyluronate (DELTA) on the nonreducing end, catalytic mechanism of G-specific alginate lyases, overview); Zobellia galactanivorans [Thomas 2013]
- [alpha-1,4-L-guluronate]n = alpha-L-guluronate + 4-deoxy-alpha-L-erythro-hex-4-enuronosyl-[alpha-1,4-L-guluronate]n-2 (AlyA1PL7 alginate lyase acts via the beta-elimination mechanism, producing the 4,5-unsaturated 4-deoxy-L-erythro-hex-4-enepyranosyluronate (DELTA) on the nonreducing end, catalytic mechanism of guluronate-specific alginate lyases, overview); Zobellia galactanivorans [Thomas 2013]
- [alpha-1,4-L-guluronate]n = alpha-L-guluronate + 4-deoxy-alpha-L-erythro-hex-4-enuronosyl-[alpha-1,4-L-guluronate]n-2 (substrate binding, structural change and exolytic mechanism of alginate depolymerization by Alg17c, overview); Saccharophagus degradans [Park 2014]

Natural substrates and products:
- Alg2A has a different endolytic reaction mode from both the two commercial alginate lyases and other alginate lyases from polysaccharide lyase family 7 owing to high yields of penta-, hex-, and hepta-saccharides in the hydrolysis products of Alg2A; Flavobacterium sp. [Huang 2013]
- KJ-2 poly-mannuronate-guluronate-specific alginate lyase preferably degrades the glycosidic bond in beta-D-mannuronoyl-alpha-L-guluronate linkage than that in alpha-L-guluronoyl-beta-D-mannuronate linkage; Stenotrophomonas maltophilia, Stenotrophomonas maltophilia KJ-2 [Lee 2012]
- the enzyme Alg17c is an exolytic alginate lyase, structure-function characterization of active site residues that are suggested to be involved in the exolytic mechanism of alginate depolymerization, overview; Saccharophagus degradans, Saccharophagus degradans DSM 17024 [Park 2014]
- alginate -> ? (the bifunctional alginate lyase shows substrate specificity for poly(alpha-L-guluronate) and poly(beta-D-mannuronate) units in alginate molecules, cf. EC 4.2.2.3); Isoptericola halotolerans, Isoptericola halotolerans CGMCC5336 [Dou 2013]
- poly-alpha-L-guluronic acid -> 4-deoxy-erythro-hex-4-ene pyranosyluronate + ? (degradation of alginate); Corynebacterium sp. [Osawa 2005]
- poly-alpha-L-guluronic acid -> unsaturated 1,4-di-, 1,4-tri- and 1,4-tetrasaccharides of L-guluronate; Bacillus sp. (in: Bacteria), Bacillus sp. (in: Bacteria) ATB-1015, Flavobacterium sp., Sphingobacterium multivorum, Sphingobacterium multivorum K-11, Corynebacterium sp., Corynebacterium sp. ALY-1, Klebsiella pneumoniae, Vibrio harveyi, Vibrio sp., Sargassum sp., Pseudoalteromonas elyakovii, Vibrio harveyi AL-128, Alteromonas sp. [Nakagawa 1998, Hisano 1994, Takeuchi 1997, Matsubara 1998a, Matsubara 1998b, Ostgaard 1993, Wong 2000, Iwamoto 2001]
- poly-alpha-L-guluronic acid -> unsaturated 1,4-di-, 1,4-tri- and 1,4-tetrasaccharides of L-guluronate (product: with a smaller proportion of the homologous tetrasaccharide); Klebsiella aerogenes [Boyd 1977]
- sodium alginate -> ? (AlyA1PL7 is an endolytic guluronate lyase that preferentially cleaves guluronate stretches); Zobellia galactanivorans, Zobellia galactanivorans DSM 12802 [Thomas 2013]
- sodium alginate -> ? (AlyA5 cleaves unsaturated units, alpha-L-guluronate or beta-D-manuronate residues, at the nonreducing end of oligo-alginates in an exolytic fashion, cf. EC 4.2.2.3); Zobellia galactanivorans [Thomas 2013]

Substrates and products:
- AlgB mainly releases oligosaccharides with a degree of polymersiation of 2-5 from the different kinds of substrates in an endolytic manner; Vibrio sp. W13 [Zhu 2015]
- Aly1 is a bifunctional alginate lyase and prefers G to M. Tetrasaccharide-size fractions are the smallest substrates, and D-mannuronate, L-guluronate, and UDP2 fractions are the minimal product types. Products are a series of small size-defined saturated oligosaccharide products from the nonreducing ends of single or different saturated sugar chains and yielding unsaturated products in distinct but restricted pattern. No substrates: chondroitin, chondroitin sulfate, dermantan sulfate B, hyaluronan, heparin, or heparin sulfate; Flammeovirga sp. MY04 [Cheng 2017]
- AlyV5 shows activities towards both polyguluronate and polymannuronate, but degrades the former more efficiently. AlyV5 mainly produces disaccharide, trisaccharide and tetrasaccharide from polyguluronate, trisaccharide, tetrasaccharide and pentasaccharide from polymannuronate; Vibrio sp., Vibrio sp. QY105 [Wang 2013]
- L-tryptophan, L-histidine and L-lysine residues play an important role in enzymatic activity; Klebsiella pneumoniae [Wong 2000]
- a simple and highly sensitive method for determining if the alginate lyase is poly-mannuronan specific or poly-((1-4)-alpha-L-guluronan) specific based in the interaction between calcium ions and depolymerized alginates is available; Bacillus sp. (in: Bacteria), Flavobacterium sp. [Hisano 1994]
- alginate disaccharides and trisaccharides cannot be further degraded by the enzyme with even higher concentration and longer incubation time; Flammeovirga sp. NJ-04 [Zhu 2019]
- alginate pentasaccharides that can be cleaved by AlyA1PL7 are GGGGG, GGMGG, GGGMG, and GGMMG; Zobellia galactanivorans, Zobellia galactanivorans DSM 12802 [Thomas 2013]
- alginate, poly-mannuronate-, poly-guluronate-, and poly-mannuronate-guluronate-block substrates are used, substrate specificity, cf. EC 4.2.2.3, overview. No or poor activity with chondroitin B, agarose, agar, starch, and pectin; Stenotrophomonas maltophilia, Stenotrophomonas maltophilia KJ-2 [Lee 2012]
- enzyme acts only on poly-guluronate; Sphingobacterium multivorum [Manns 2016]
- enzyme prefers polyG blocks over polyM blocks; Sphingomonas sp. A1 [Manns 2016]
- enzyme prefers polyM blocks over polyG blocks; Flavobacterium sp. S20 [Manns 2016]
- exolytic and endolytic activity; Sargassum sp. [Wong 2000]
- isoforms AlyD and AlyE principally cleave the alpha-1,4 bonds involving alpha-L-guluronate subunits; Vibrio splendidus, Vibrio splendidus 12B01 [Badur 2015]
- nine amino acid block conserved in the N-terminus; Klebsiella pneumoniae, Corynebacterium sp. [Wong 2000]
- nine amino acid conserved block at the C-termini, unrelated to substrate recognition but to maintenance of the stable three-dimensional conformation; Corynebacterium sp., Pseudoalteromonas elyakovii [Wong 2000]
- no action on trimeric guluronan and mannuronan, but on tetramers or more, the enzyme is most likely beta-structure, the subsite number is most likely six for both guluronate and mannuronate units, the catalytic site of this enzyme is located at the midpoint of the subsite; Alteromonas sp. [Iwamoto 2001]
- no substrats: pectin, xanthan, guar gum, arabic gum, sesbania gum, guar gum and carrageenan; Isoptericola halotolerans, Isoptericola halotolerans CGMCC 5336 [Dou 2013]
- operates in a processive manner. It is able to catalyze cleavage adjacent to either mannuronate or guluronate residues in alginate; Pseudomonas aeruginosa [Farrell 2012]
- recombinant Alg17C preferentially acts on oligoalginates with degrees of polymerization higher than 2 to produce the alginate monomer, 4-deoxy-L-erythro-5-hexoseulose uronic acid. The enzyme can produce a monomeric sugar acid from alginate by the concerted action of an endo-type alginate lyase and exo-type alginate lyase Alg17C, substrate specificity of Alg17C, overview; Saccharophagus degradans, Saccharophagus degradans 2-40 / ATCC 43961 [Kim 2012a]
- requires high salt concentrations for maximal activity, no action on: laminarin, dextran, heparin, chondroitin sulfate, pullulan, yeast mannan, lichenin or porphyran, slight amylase activity with amylose and glycogen, beta-elimination mechanism, three-step reaction; Klebsiella aerogenes [Boyd 1977, Gacesa 1987, Lange 1989]
- the enzyme has a broad substrate tolerance and can cleave M-M, M-G, and G-G linkages at the nonreducing end. The activity is depending on the block structure; Zobellia galactanivorans, Zobellia galactanivorans DSM 12802 [Thomas 2013]
- the enzyme is active on poly(alpha-L-guluronate) and poly(beta-D-mannuronate), cf. EC 4.2.2.3; Saccharophagus degradans [Kim 2012b]
- the enzyme is active on poly-MM, poly-GG, and poly-MG substrates. Exolytic depolymerization of these polysaccharides by alginate lyase yields a monosaccharide and a product containing a DELTA-(4,5)-unsaturated uronic acid moiety. A mixture of alginate di-, tri-, and tetrasaccharides are processed into mono- and disaccharides in the presence of Alg17c. An alginate trisaccharide represents the minimal length substrate for Alg17c, complete processing only of the tri- and tetrasaccharide substrates, substrate specificity and binding structure, Fourier electron density map, overview; Saccharophagus degradans, Saccharophagus degradans DSM 17024 [Park 2014]
- the enzyme shows low activity with poly(beta-D-mannuronate), reaction of EC 4.2.2.3; Flavobacterium sp. [Huang 2013]
- the first twenty amino acids are completely identical in Klebsiella pneumoniae and in Enterobacter cloacae, N-terminus; Enterobacter cloacae, Klebsiella pneumoniae [Wong 2000]
- the relative activities for alginate, M, G, and GM blocks are 100%, 75%, 21%, and 15%, respectively; Vibrio sp., Vibrio sp. A9m [Uchimura 2010]
- acetylated alginate -> ?; Pseudomonas aeruginosa [Farrell 2012]
- acetylated poly-(beta-(1->4)-D-mannuronan) -> ?; Pseudomonas aeruginosa [Farrell 2012]
- alginate -> ?; Pseudomonas aeruginosa, Vibrio sp., Vibrio sp. QY105 [Farrell 2012, Wang 2013]
- alginate -> ? (A1m preferably degrades the heteropolymeric MG and G blocks (1,4 linked alpha-L-guluronic acid) to the M block (beta-D-mannuronic acid). The relative activities for alginate, MG, G, and M blocks are 100%, 131.7%, 83.3%, and 27.3%, respectively); Agarivorans sp. [Coulson-Thomas 2008]
- alginate -> ? (AlgMytC is predicted to preferably degrade guluronate-blocks because of the presence of the QIH motif in the conserved signature of the amino acid sequence); Saccharophagus sp. Myt-1 [Sakatoku 2013]
- alginate -> ? (enzyme shows specificity for polyguluronate and polymannuronate units in alginate molecules); Isoptericola halotolerans, Isoptericola halotolerans CGMCC 5336 [Dou 2013]
- alginate -> ? (optimal conditions are 0.3-0.7% alginate content); Gracilibacillus sp. [Tang 2011]
- alginate -> ? (product: enzyme cleaves the glycosidic linkages between two mannuronates (mannuronate-beta(1-4)-mannuronate) or mannuronate and guluronate (mannuronate-beta(1-4)-guluronate)); Pseudomonas sp., Pseudomonas sp. KS-408 [Kam 2011]
- alginate -> ? (product: enzyme degrades alginate into a mixture of products with molecular masses below 1000 Da); uncultured bacterium [Sim 2012]
- alginate -> ? (product: high yields of penta-, hex-, and heptasaccharides in the hydrolysis products); Flavobacterium sp. [Huang 2013]
- alginate -> ? (the enzyme endolytically depolymerizes alginate by beta-elimination into oligo-alginates with degrees of polymerization of 2-5); Saccharophagus degradans [Kim 2012b]
- alginate -> alpha-L-guluronate + beta-D-mannuronate + algino-disaccharides; Cobetia sp. NAP1 [Yagi 2016]
- alginate -> unsaturated algino-oligosaccharides; Vibrio splendidus, Vibrio splendidus 12B01, Flammeovirga sp. MY04, Cobetia sp. NAP1, Flammeovirga sp. NJ-04, Vibrio sp. W13, Vibrio sp. NJ-04, Shewanella sp. YH1, Isoptericola halotolerans, Isoptericola halotolerans NJ-05, Microbulbifer sp. ALW1, Wenyingzhuangia fucanilytica, Sphingobacterium multivorum, Sphingomonas sp. A1, Flavobacterium sp. S20 [Badur 2015, Han 2016, Cheng 2017, Yagi 2016, Zhu 2017, Yu 2018, Zhu 2018a, Zhu 2015, Yagi 2018, Zhu 2018b, Zhu 2016, Pei 2019, Manns 2016]
- alginate -> unsaturated algino-oligosaccharides (about 50% of the activity with poly(alpha-(1,4)-L-guluronate)); Shewanella sp. YH1 [Yagi 2018]
- alginate -> unsaturated algino-oligosaccharides (best substrate); Persicobacter sp. CCB-QB2 [Sim 2017]
- alpha-L-guluronosyl linkage in alginate -> ?; Klebsiella aerogenes, Enterobacter cloacae, Sphingobacterium multivorum, Enterobacter cloacae M-1intracellular, Sphingobacterium multivorum K-11, Klebsiella pneumoniae, Agrobacterium tumefaciens, Haliotis discus hannai [Boyd 1977, Gacesa 1987, Shimokawa 1998, Wong 2000, Ochiai 2010, Inoue 2011]
- alpha-L-guluronosyl linkage in alginate -> ? (activity is highest on short-chain poly-guluronic acid blocks and guluronic-rich alginate, intracellular and extracellular enzymes are endo-lyases, O-acetylation and carboxyl esterification of alginate substrate inhibits intracellular enzyme action); Klebsiella aerogenes [Lange 1989]
- alpha-L-guluronosyl linkage in alginate -> ? (alginate lyase isoform C has the specificity for G block while alginate lyases A and B have the activities for both M and G blocks. For isoform A, the enzyme activity acting on M block is much more than that of G block, for alginate lyase B, the enzyme activity on M block is slightly higher than that on G block and there is no obvious substrate specificity difference between them); Pseudomonas fluorescens, Pseudomonas fluorescens HZJ216 [Li 2011a]
- alpha-L-guluronosyl linkage in alginate -> ? (endolyase); Enterobacter cloacae, Enterobacter cloacae M-1intracellular, Sphingobacterium multivorum, Sphingobacterium multivorum K-11, Corynebacterium sp., Corynebacterium sp. ALY-1, Pseudoalteromonas elyakovii, Alteromonas sp. [Nibu 1995, Takeuchi 1997, Matsubara 1998a, Wong 2000, Iwamoto 2001]
- alpha-L-guluronosyl linkage in alginate -> ? (preferably degrades G blocks); Vibrio sp., Vibrio sp. A9m [Uchimura 2010]
- alpha-L-guluronosyl linkage in alginate -> ? (preferably degrades the M block to the G block in alginate); Vibrio sp., Vibrio sp. A9m [Uchimura 2010]
- alpha-L-guluronosyl linkage in alginate -> ? (product: enzyme shows activities toward both polyG, i.e. poly-alpha-(1->4)-L-guluronic acid, and polyM, i.e. poly-beta-D-mannuronic acid); Pseudoalteromonas sp. [Li 2011c]
- alpha-L-guluronosyl linkage in alginate -> ? (product: final degradation products are alginate monosaccharides); Sphingomonas sp., Sphingomonas sp. MJ-3 [Park 2012]
- alpha-L-guluronosyl linkage in alginate -> ? (product: products are six different di-and trisaccharides. The enzymatic hydrolysis occurs between two random guluronic acid or/and mannuronic acid residues, and produces one G residue or M residue on the reducing end and an unsaturated residue on the non-reducing end for all products); Pseudomonas sp., Pseudomonas sp. HZJ 216 [Li 2011b]
- alpha-L-guluronosyl linkage in alginate -> ? (significant activity is found not only on guluronate-guluronate linkages but also on guluronate-mannuronate linkages); Enterobacter cloacae, Enterobacter cloacae M-1intracellular, Klebsiella pneumoniae [Nibu 1995, Ostgaard 1993]
- alpha-L-guluronosyl linkage in alginate -> ? (specific for cleaving at the beta-1,4 glycosidic bond between polyM and polyG blocks of sodium alginate, producing homopolymeric blocks of polyM and polyG. Enzyme is inefficient in the degradation of polyM and polyG); Aspergillus oryzae [Singh 2011]
- enzyme shows high activities toward both poly(beta-D-mannuronate) and poly(alpha-L-guluronate), reactions of EC 4.2.2.3 and 4.2.2.11, respectively; products: (not stated); Flammeovirga sp. NJ-04 [Zhu 2017]
- poly(alpha-(1,4)-L-guluronate) -> 4-O-(4-deoxy-alpha-L-erythro-hex-4-enopyranuronosyl)-(1,4)-alpha-oligo(alpha-(1,4)-L-guluronate); Cobetia sp. NAP1, Vibrio sp. W13, Vibrio sp. NJ-04, Shewanella sp. YH1, Isoptericola halotolerans, Isoptericola halotolerans NJ-05, Microbulbifer sp. ALW1, Wenyingzhuangia fucanilytica, Sphingobacterium multivorum, Sphingomonas sp. A1, Flavobacterium sp. S20 [Yagi 2016, Yu 2018, Zhu 2018a, Zhu 2015, Yagi 2018, Zhu 2018b, Zhu 2016, Pei 2019, Manns 2016]
- poly(alpha-(1,4)-L-guluronate) -> 4-O-(4-deoxy-alpha-L-erythro-hex-4-enopyranuronosyl)-(1,4)-alpha-oligo(alpha-(1,4)-L-guluronate) (about 60% of the activity with alginate); Persicobacter sp. CCB-QB2 [Sim 2017]
- poly(alpha-(1,4)-L-guluronate) reaction of EC 4.2.2.11; products: 4-O-(4-deoxy-alpha-L-erythro-hex-4-enopyranuronosyl)-(1,4)-alpha-oligo(alpha-(1,4)-L-guluronate); Flammeovirga sp. NJ-04 [Zhu 2017]
- poly(alpha-(1->4)-L-guluronic acid) -> ?; Klebsiella pneumoniae, Klebsiella pneumoniae SM0524, Pseudoalteromonas sp., Lambis sp. AAB-2014, uncultured bacterium [Tondervik 2010, Li 2011c, SilChenko 2013, Sim 2012]
- poly(alpha-(1->4)-L-guluronic acid) -> ? (108% of the activity with alginate; product: main products are disaccharide, trisaccharide and tetrasaccharide); Vibrio sp. [Wang 2013]
- poly(alpha-(1->4)-L-guluronic acid) -> ? (90% of the activity with alginate); Sphingomonas sp. [Park 2012]
- poly(alpha-(1->4)-L-guluronic acid) -> ? (preferred over poly-(beta1,4-D-mannuronan)); Flavobacterium sp. [Huang 2013]
- poly(alpha-(1->4)-L-guluronic acid) -> monosaccharides + disaccharides + low molecular weight oligosaccharides; Flammeovirga sp. NJ-04 [Zhu 2019]
- poly(alpha-L-1,4-guluronate) -> 4-O-(4-deoxy-alpha-L-erythro-hex-4-enopyranuronosyl)-(1,4)-alpha-oligo(alpha-(1,4)-L-guluronate); Flammeovirga sp. MY04 [Cheng 2017]
- poly(alpha-L-guluronate) -> ?; Pseudomonas fluorescens, Pseudomonas fluorescens HZJ216, Saccharophagus degradans, Isoptericola halotolerans, Isoptericola halotolerans CGMCC5336, Zobellia galactanivorans, Zobellia galactanivorans DSM 12802 [Li 2011a, Kim 2012b, Dou 2013, Thomas 2013]
- poly(alpha-L-guluronate) -> ? (best substrate); Vibrio sp. [Wang 2013]
- poly(alpha-L-guluronate) -> ? (unmodified substrate poly-G blocks and substrate that with its reducing end being reduced using sodium borohydride prior to the digestion); Zobellia galactanivorans [Thomas 2013]
- poly(beta-(1,4)-D-mannuronate) -> 4-deoxy-alpha-L-erythro-hex-4-enopyranuronosyl-(1,4)-beta-oligo(beta-(1,4)-D-mannuronate); Flammeovirga sp. NJ-04, Vibrio sp. W13 [Zhu 2017, Zhu 2015]
- poly(beta-(1,4)-D-mannuronate) -> 4-deoxy-alpha-L-erythro-hex-4-enopyranuronosyl-(1,4)-beta-oligo(beta-(1,4)-D-mannuronate) (reaction of EC 4.2.2.3); Cobetia sp. NAP1, Vibrio sp. W13, Vibrio sp. NJ-04, Isoptericola halotolerans, Wenyingzhuangia fucanilytica, Sphingomonas sp. A1, Flavobacterium sp. S20 [Yagi 2016, Yu 2018, Zhu 2018a, Zhu 2018b, Pei 2019, Manns 2016]
- poly(beta-(1,4)-D-mannuronate) -> 4-deoxy-alpha-L-erythro-hex-4-enopyranuronosyl-(1,4)-beta-oligo(beta-(1,4)-D-mannuronate) (reaction of EC 4.2.2.3, about 20% of the activity with poly(alpha-(1,4)-L-guluronate)); Shewanella sp. YH1 [Yagi 2018]
- poly(beta-(1,4)-D-mannuronate) -> 4-deoxy-alpha-L-erythro-hex-4-enopyranuronosyl-(1,4)-beta-oligo(beta-(1,4)-D-mannuronate) (reaction of EC 4.2.2.3, about 30% of the activity with alginate); Persicobacter sp. CCB-QB2 [Sim 2017]
- poly(beta-(1,4)-D-mannuronate) -> 4-deoxy-alpha-L-erythro-hex-4-enopyranuronosyl-(1,4)-beta-oligo(beta-(1,4)-D-mannuronate) (reaction of EC 4.2.2.3, about 50% of the activity with poly(alpha-(1,4)-L-guluronate) or alginate); Microbulbifer sp. ALW1 [Zhu 2016]

References:
[Nakagawa 1998] Nakagawa, A.; Ozaki, T.; Chubachi, K.; Hosoyama, T.; Okubo, T.; Iyobe, S.; Suzuki, T. An effective method for isolating alginate lyase-producing Bacillus sp. ATB-1015 strain and purification and characterization of the lyase (1998), J. Appl. Microbiol., 84, 328-335.
[Boyd 1977] Boyd, J.; Turvey, J.R. Isolation of poly-alpha-L-guluronate lyase from Klebsiella aerogenes (1977), Carbohydr. Res., 57, 163-171.
[Gacesa 1987] Gacesa, P. Alginate-modifying enzymes. A proposed unified mechanism of action for the lyases and epimerases (1987), FEBS Lett., 212, 199-202.
[Lange 1989] Lange, B.; Wingender, J.; Winkler, U.K. Isolation and characterization of an alginate lyase from Klebsiella aerogenes (1989), Arch. Microbiol., 152, 302-308.
[Hisano 1994] Hisano, T.; Nishimura, M.; Yamashita, T.; Imanaka, T.; Muramatsu, T.; Kimura, A.; Murata, K. A simple method for determination of substrate specificity of alginate lyases (1994), J. Ferment. Bioeng., 78, 182-184.
[Nibu 1995] Nibu, Y.; Satoh, T.; Nishi, Y.; Takeuchi, T.; Murata, K.; Kusakabe, I. Purification and characterization of extracellular alginate lyase from Enterobacter cloacae M-1 (1995), Biosci. Biotechnol. Biochem., 59, 632-637.
[Takeuchi 1997] Takeuchi, T.; Nibu, Y.; Murata, K.; Kusakabe, I. Purification and characterization of endo poly (alpha-L-guluronate) lyase in the enzyme system from Flavobacterium multivorum (1997), Food Sci. Technol. Int., 3, 22-26.
[Matsubara 1998a] Matsubara, Y.; Kawada, R.; Iwasaki, K.; Oda, T.; Muramatsu, T. Extracellular poly(alpha-L-guluronate)lyase from Corynebacterium sp.: purification, characteristics, and conformational properties (1998), J. Protein Chem., 17, 29-36.
[Matsubara 1998b] Matsubara, Y.; Iwasaki, K.I.; Muramatsu, T. Action of poly(alpha-L-guluronate) lyase from Corynebacterium sp. ALY-1 strain on saturated oligoguluronates (1998), Biosci. Biotechnol. Biochem., 62, 1055-1060.
[Ostgaard 1993] Ostgaard, K.; Knutsen, S.H.; Dyrset, N.; Aasen, I.M. Production and characterization of guluronate lyase from Klebsiella pneumoniae for applications in seaweed biotechnology (1993), Enzyme Microb. Technol., 15, 756-763.
[Shimokawa 1998] Shimokawa, T.; Yoshida, S.; Kusakabe, I. Effects of Unsaturated Uronic Acid Residues at Non-reducing End on Bond Cleavage Frequency of Poly(1,4-?-L-guluronide) Lyase from Enterobacter cloacae M-1. (1998), Biosci. Biotechnol. Biochem., 62, 164-166.
[Wong 2000] Wong, T.Y.; Preston, L.A.; Schiller, N.L. Alginate lyase: review of major sources and enzyme characteristics, structure-function analysis, biological roles, and applications (2000), Annu. Rev. Microbiol., 54, 289-340.
[Iwamoto 2001] Iwamoto, Y.; Araki, R.; Iriyama, K.; Oda, T.; Fukuda, H.; Hayashida, S.; Muramatsu, T. Purification and characterization of bifunctional alginate lyase from Alteromonas sp. strain no. 272 and its action on saturated oligomeric substrates (2001), Biosci. Biotechnol. Biochem., 65, 133-142.
[Miyazaki 2001] Miyazaki, M.; Obata, J.; Iwamoto, Y.; Oda, T.; Muramatsu, T. Calcium-sensitive extracellular poly(alpha-L-guluronate) lyase from a marine bacterium Pseudomonas sp. strain F6: Purification and some properties (2001), Fish. Sci., 67, 956-964.
[Yamasaki 2005] Yamasaki, M.; Ogura, K.; Moriwaki, S.; Hashimoto, W.; Murata, K.; Mikami, B. Crystallization and preliminary X-ray analysis of alginate lyases A1-II and A1-II' from Sphingomonas sp. A1 (2005), Acta Crystallogr. Sect. F, 61, 288-290.
[Osawa 2005] Osawa, T.; Matsubara, Y.; Muramatsu, T.; Kimura, M.; Kakuta, Y. Crystal structure of the alginate (poly alpha-l-guluronate) lyase from Corynebacterium sp. at 1.2 A resolution (2005), J. Mol. Biol., 345, 1111-1118.
[Coulson-Thomas 2008] Coulson-Thomas, Y.M.; Coulson-Thomas, V.J.; Filippo, T.R.; Mortara, R.A.; da Silveira, R.B.; Nader, H.B.; Porcionatto, M.A. Adult bone marrow-derived mononuclear cells expressing chondroitinase AC transplanted into CNS injury sites promote local brain chondroitin sulphate degradation (2008), J. Neurosci. Methods, 171, 19-29.
[Matsushima 2010] Matsushima, R.; Danno, H.; Uchida, M.; Ishihara, K.; Suzuki, T.; Kaneniwa, M.; Ohtsubo, Y.; Nagata, Y.; Tsuda, M. Analysis of extracellular alginate lyase and its gene from a marine bacterial strain, Pseudoalteromonas atlantica AR06 (2010), Appl. Microbiol. Biotechnol., 86, 567-576.
[Ochiai 2010] Ochiai, A.; Yamasaki, M.; Mikami, B.; Hashimoto, W.; Murata, K. Crystal structure of exotype alginate lyase Atu3025 from Agrobacterium tumefaciens (2010), J. Biol. Chem., 285, 24519-24528.
[Uchimura 2010] Uchimura, K.; Miyazaki, M.; Nogi, Y.; Kobayashi, T.; Horikoshi, K. Cloning and sequencing of alginate lyase genes from deep-sea strains of Vibrio and Agarivorans and characterization of a new Vibrio enzyme (2010), Mar. Biotechnol., 12, 526-533.
[Inoue 2011] Inoue, A.; Mashino, C.; Kodama, T.; Ojima, T. Protoplast preparation from Laminaria japonica with recombinant alginate lyase and cellulase (2011), Mar. Biotechnol., 13, 256-263.
[Li 2011a] Li, L.; Jiang, X.; Guan, H.; Wang, P.; Guo, H. Three alginate lyases from marine bacterium Pseudomonas fluorescens HZJ216: Purification and characterization (2011), Appl. Biochem. Biotechnol., 164, 305-317.
[Li 2011b] Li, L.; Jiang, X.; Guan, H.; Wang, P. Preparation, purification and characterization of alginate oligosaccharides degraded by alginate lyase from Pseudomonas sp. HZJ 216 (2011), Carbohydr. Res., 346, 794-800.
[Tang 2011] Tang, J.; Zhou, Q.; Chu, H.; Nagata, S. Characterization of alginase and elicitor-active oligosaccharides from Gracilibacillus A7 in alleviating salt stress for Brassica campestris L (2011), J. Agric. Food Chem., 59, 7896-7901.
[Singh 2011] Singh, R.; Gupta, V.; Kumari, P.; Kumar, M.; Reddy, C.; Prasad, K.; Jha, B. Purification and partial characterization of an extracellular alginate lyase from Aspergillus oryzae isolated from brown seaweed (2011), J. Appl. Phycol., 23, 755-762.
[Tondervik 2010] Tondervik, A.; Klinkenberg, G.; Aarstad, O.; Drablos, F.; Ertesvag, H.; Ellingsen, T.; Skjak-Brak, G.; Valla, S.; Sletta, H. Isolation of mutant alginate lyases with cleavage specificity for Di-guluronic acid linkages (2010), J. Biol. Chem., 285, 35284-35292.
[Park 2012] Park, H.; Kam, N.; Lee, E.; Kim, H. Cloning and characterization of a novel oligoalginate lyase from a newly isolated bacterium Sphingomonas sp. MJ-3 (2012), Mar. Biotechnol., 14, 189-202.
[Li 2011c] Li, J.; Dong, S.; Song, J.; Li, C.; Chen, X.; Xie, B.; Zhang, Y. Purification and characterization of a bifunctional alginate lyase from Pseudoalteromonas sp. SM0524 (2011), Mar. Drugs, 9, 109-123.
[Kim 2012a] Kim, H.T.; Chung, J.H.; Wang, D.; Lee, J.; Woo, H.C.; Choi, I.G.; Kim, K.H. Depolymerization of alginate into a monomeric sugar acid using Alg17C, an exo-oligoalginate lyase cloned from Saccharophagus degradans 2-40 (2012), Appl. Microbiol. Biotechnol., 93, 2233-2239.
[Lee 2012] Lee, S.I.; Choi, S.H.; Lee, E.Y.; Kim, H.S. Molecular cloning, purification, and characterization of a novel polyMG-specific alginate lyase responsible for alginate MG block degradation in Stenotrophomas maltophilia KJ-2 (2012), Appl. Microbiol. Biotechnol., 95, 1643-1653.
[Farrell 2012] Farrell, E.K.; Tipton, P.A. Functional characterization of AlgL, an alginate lyase from Pseudomonas aeruginosa (2012), Biochemistry, 51, 10259-10266.
[Kim 2012b] Kim, H.T.; Ko, H.J.; Kim, N.; Kim, D.; Lee, D.; Choi, I.G.; Woo, H.C.; Kim, M.D.; Kim, K.H. Characterization of a recombinant endo-type alginate lyase (Alg7D) from Saccharophagus degradans (2012), Biotechnol. Lett., 34, 1087-1092.
[Wang 2013] Wang, Y.; Guo, E.W.; Yu, W.G.; Han, F. Purification and characterization of a new alginate lyase from a marine bacterium Vibrio sp. (2013), Biotechnol. Lett., 35, 703-708.
[Kam 2011] Kam, N.; Park, Y.J.; Lee, E.Y.; Kim, H.S. Molecular identification of a polyM-specific alginate lyase from Pseudomonas sp. strain KS-408 for degradation of glycosidic linkages between two mannuronates or mannuronate and guluronate in alginate (2011), Can. J. Microbiol., 57, 1032-1041.
[Dou 2013] Dou, W.; Wei, D.; Li, H.; Li, H.; Rahman, M.M.; Shi, J.; Xu, Z.; Ma, Y. Purification and characterisation of a bifunctional alginate lyase from novel Isoptericola halotolerans CGMCC 5336 (2013), Carbohydr. Polym., 98, 1476-1482.
[SilChenko 2013] SilChenko, A.; Kusaikin, M.; Zakharenko, A.; Zvyagintseva, T. Isolation from the marine mollusk Lambis sp. and catalytic properties of an alginate lyase with rare substrate specificity (2013), Chem. Nat. Compd., 49, 215-218.
[Thomas 2013] Thomas, F.; Lundqvist, L.C.; Jam, M.; Jeudy, A.; Barbeyron, T.; Sandstroem, C.; Michel, G.; Czjzek, M. Comparative characterization of two marine alginate lyases from Zobellia galactanivorans reveals distinct modes of action and exquisite adaptation to their natural substrate (2013), J. Biol. Chem., 288, 23021-23037.
[Park 2014] Park, D.; Jagtap, S.; Nair, S.K. Structure of a PL17 family alginate lyase demonstrates functional similarities among exotype depolymerases (2014), J. Biol. Chem., 289, 8645-8655.
[Sim 2012] Sim, S.J.; Baik, K.S.; Park, S.C.; Choe, H.N.; Seong, C.N.; Shin, T.S.; Woo, H.C.; Cho, J.Y.; Kim, D. Characterization of alginate lyase gene using a metagenomic library constructed from the gut microflora of abalone (2012), J. Ind. Microbiol. Biotechnol., 39, 585-593.
[Huang 2013] Huang, L.; Zhou, J.; Li, X.; Peng, Q.; Lu, H.; Du, Y. Characterization of a new alginate lyase from newly isolated Flavobacterium sp. S20 (2013), J. Ind. Microbiol. Biotechnol., 40, 113-122.
[Sakatoku 2013] Sakatoku, A.; Tanaka, D.; Nakamura, S. Purification and characterization of an alkaliphilic alginate lyase AlgMytC from Saccharophagus sp. Myt-1 (2013), J. Microbiol. Biotechnol., 23, 872-877.
[Ravanal 2017] Ravanal, M.; Sharma, S.; Gimpel, J.; Reveco-Urzua, F.; Overland, M.; Horn, S.; Lienqueo, M. The role of alginate lyases in the enzymatic saccharification of brown macroalgae, Macrocystis pyrifera and Saccharina latissima (2017), Algal Res., 26, 287-293 .
[Badur 2015] Badur, A.H.; Jagtap, S.S.; Yalamanchili, G.; Lee, J.K.; Zhao, H.; Rao, C.V. Alginate lyases from alginate-degrading Vibrio splendidus 12B01 are endolytic (2015), Appl. Environ. Microbiol., 81, 1865-1873 .
[Han 2016] Han, W.; Gu, J.; Cheng, Y.; Liu, H.; Li, Y.; Li, F. Novel alginate lyase (Aly5) from a polysaccharide-degrading marine bacterium, Flammeovirga sp. strain MY04 effects of module truncation on biochemical characteristics, alginate degradation patterns, and oligosaccharide-yielding properties (2016), Appl. Environ. Microbiol., 82, 364-374 .
[Cheng 2017] Cheng, Y.; Wang, D.; Gu, J.; Li, J.; Liu, H.; Li, F.; Han, W. Biochemical characteristics and variable alginate-degrading modes of a novel bifunctional endolytic alginate lyase (2017), Appl. Environ. Microbiol., 83, e01608 .
[Yagi 2016] Yagi, H.; Fujise, A.; Itabashi, N.; Ohshiro, T. Purification and characterization of a novel alginate lyase from the marine bacterium Cobetia sp. NAP1 isolated from brown algae (2016), Biosci. Biotechnol. Biochem., 80, 2338-2346 .
[Zhu 2017] Zhu, B.; Ni, F.; Sun, Y.; Yao, Z. Expression and characterization of a new heat-stable endo-type alginate lyase from deep-sea bacterium Flammeovirga sp. NJ-04 (2017), Extremophiles, 21, 1027-1036 .
[Yu 2018] Yu, Z.; Zhu, B.; Wang, W.; Tan, H.; Yin, H. Characterization of a new oligoalginate lyase from marine bacterium Vibrio sp. (2018), Int. J. Biol. Macromol., 112, 937-942 .
[Zhu 2018a] Zhu, B.; Ni, F.; Ning, L.; Sun, Y.; Yao, Z. Cloning and characterization of a new pH-stable alginate lyase with high salt tolerance from marine Vibrio sp. NJ-04 (2018), Int. J. Biol. Macromol., 115, 1063-1070 .
[Zhu 2015] Zhu, B.; Tan, H.; Qin, Y.; Xu, Q.; Du, Y.; Yin, H. Characterization of a new endo-type alginate lyase from Vibrio sp. W13 (2015), Int. J. Biol. Macromol., 75, 330-337 .
[Yagi 2018] Yagi, H.; Fujise, A.; Itabashi, N.; Ohshiro, T. Characterization of a novel endo-type alginate lyase derived from Shewanella sp. YH1 (2018), J. Biochem., 163, 341-350 .
[Zhu 2018b] Zhu, B.; Ning, L.; Jiang, Y.; Ge, L. Biochemical characterization and degradation pattern of a novel endo-type bifunctional alginate lyase AlyA from marine bacterium Isoptericola halotolerans (2018), Mar. Drugs, 16, 258 .
[Zhu 2016] Zhu, Y.; Wu, L.; Chen, Y.; Ni, H.; Xiao, A.; Cai, H. Characterization of an extracellular biofunctional alginate lyase from marine Microbulbifer sp. ALW1 and antioxidant activity of enzymatic hydrolysates (2016), Microbiol. Res., 182, 49-58 .
[Pei 2019] Pei, X.; Chang, Y.; Shen, J. Cloning, expression and characterization of an endo-acting bifunctional alginate lyase of marine bacterium Wenyingzhuangia fucanilytica (2019), Protein Expr. Purif., 154, 44-51 .
[Manns 2016] Manns, D.; Nyffenegger, C.; Saake, B.; Meyer, A. Impact of different alginate lyases on combined cellulase-lyase saccharification of brown seaweed (2016), RSC Adv., 6, 45392-45401 .
[Sim 2017] Sim, P.; Furusawa, G.; Teh, A. Functional and structural studies of a multidomain alginate lyase from Persicobacter sp. CCB-QB2 (2017), Sci. Rep., 7, 13656 .
[Zhu 2019] Zhu, B.; Ni, F.; Sun, Y.; Ning, L.; Yao, Z. Elucidation of degrading pattern and substrate recognition of a novel bifunctional alginate lyase from Flammeovirga sp. NJ-04 and its use for preparation alginate oligosaccharides (2019), Biotechnol. Biofuels, 12, 13.